Transcription factor: SATB1 (SATB homeobox 1)
Organism: Homo sapiens
Source: CollecTRI
Content: signed transcription factor to target gene interactions collected from curated and text-mined resources

Activated targets (13):
- CDK4 (cyclin dependent kinase 4): TRRUST; PMID 22583549
- CD52 (CD52 molecule): SIGNOR; PMID 17343824
- IL2 (interleukin 2): CytReg, ExTRI, TRRUST; PMID 15713622
- SPARC (secreted protein acidic and cysteine rich): ExTRI, GEREDB, SIGNOR, TRRUST; PMID 17343824
- BCL2 (BCL2 apoptosis regulator): ExTRI, GEREDB, TRRUST; PMID 16079286, 17057736, 20564216, 21310710, 23554662, 23762260
- GATA3 (GATA binding protein 3): ExTRI, NTNU curated, TRRUST; PMID 20126258
- IGFBP2 (insulin like growth factor binding protein 2): SIGNOR; PMID 17343824
- IL4 (interleukin 4): CytReg, ExTRI, GEREDB, TRRUST; PMID 17057718, 21799768
- HBE1 (hemoglobin subunit epsilon 1): ExTRI, GEREDB, NTNU curated, TRRUST; PMID 15618465, 22825848
- MKI67 (marker of proliferation Ki-67): TRRUST; PMID 22839214
- TAF11 (TATA-box binding protein associated factor 11): SIGNOR; PMID 17343824
- CD8A (CD8 subunit alpha): ExTRI, GEREDB, HTRI; PMID 10800076, 11937547, 18722016, 9218488
- SPI1 (Spi-1 proto-oncogene): GEREDB, TRRUST; PMID 17694175

Repressed targets (8):
- AREG (amphiregulin): SIGNOR; PMID 17343824
- CDKN1A (cyclin dependent kinase inhibitor 1A): ExTRI, NTNU curated; PMID 24747435
- CYBB (cytochrome b-245 beta chain): ExTRI, TRRUST; PMID 11577075, 14605447
- HSPA6 (heat shock protein family A (Hsp70) member 6): SIGNOR; PMID 17343824
- IL23A (interleukin 23 subunit alpha): SIGNOR; PMID 17343824
- MYB (MYB proto-oncogene, transcription factor): SIGNOR; PMID 17343824
- MYC (MYC proto-oncogene, bHLH transcription factor): ExTRI, SIGNOR; PMID 23563689
- NUMB (NUMB endocytic adaptor protein): ExTRI, SIGNOR; PMID 23563689

Targets with no sign in the literature, counted as activated by default (24):
- TNFRSF8 (TNF receptor superfamily member 8): ExTRI; PMID 24747435
- CTNNB1 (catenin beta 1): GEREDB; PMID 20126258
- HBG1 (hemoglobin subunit gamma 1): ExTRI; PMID 10595394, 15618465, 8049444
- ABL1 (ABL proto-oncogene 1, non-receptor tyrosine kinase): ExTRI; PMID 22998183
- OAS1 (2'-5'-oligoadenylate synthetase 1): ExTRI; PMID 9218488
- CDH1 (cadherin 1): ExTRI; PMID 22998183
- CREBBP (CREB binding lysine acetyltransferase): ExTRI; PMID 15618465
- TAT (tyrosine aminotransferase): ExTRI; PMID 15713622
- IL5 (interleukin 5): CytReg, ExTRI, TRRUST; PMID 20522714
- SHKBP1 (SH3KBP1 binding protein 1): ExTRI; PMID 23554662
- HDAC1 (histone deacetylase 1): TRRUST; PMID 15713622
- CD8B (CD8 subunit beta): DoRothEA-A, HTRI, TRRUST; PMID 11937547
- CISH (cytokine inducible SH2 containing protein): ExTRI; PMID 18722016
- NANOG (Nanog homeobox): GEREDB; PMID 19933152
- SATB1 (SATB homeobox 1): ExTRI; PMID 24260116
- IL13 (interleukin 13): GEREDB; PMID 17057718
- CCNE1 (cyclin E1): ExTRI, NTNU curated; PMID 23686316
- CR2 (complement C3d receptor 2): ExTRI, TRRUST; PMID 19487031
- MMP2 (matrix metallopeptidase 2): ExTRI; PMID 22998183
- IL2RA (interleukin 2 receptor subunit alpha): TRRUST; PMID 15713622
- MAF (MAF bZIP transcription factor): GEREDB, Pavlidis2021; PMID 17057718
- NES (nestin): ExTRI; PMID 23762260
- TNFAIP3 (TNF alpha induced protein 3): ExTRI; PMID 24039598
- DSP (desmoplakin): ExTRI; PMID 18722016
